EC 1.1.1.169: 2-dehydropantoate 2-reductase (BRENDA) (part 2 of 2)
Reaction: (R)-pantoate + NADP+ = 2-dehydropantoate + NADPH + H+

Protein in Staphylococcus aureus: A0A0J9X283 [Sanchez 2015]
Reaction and mechanism in Staphylococcus aureus: (R)-pantoate + NADP+ = 2-dehydropantoate + NADPH + H+ (the enzyme follows a random addition mechanism in which the initial binding of NADPH is the kinetically preferred path, with a small degree of cooperativity between subunits. The mechanism of Staphylococcus aureus KPR is distinct from those of previously described members of the family of 2-hydroxyacid dehydrogenases) [Sanchez 2015]
Natural substrates and products in Staphylococcus aureus: (R)-4-dehydropantoate + NADPH + H+ -> (R)-pantoate + NADP+ [Sanchez 2015]; 2-dehydropantoate + NADPH + H+ <=> (R)-pantoate + NADP+ [Sanchez 2015]
Cofactors in Staphylococcus aureus: NADPH [Sanchez 2015]
Inhibitors (-) in Staphylococcus aureus: (R)-4-dehydropantoate [Sanchez 2015]
Ki in Staphylococcus aureus: 0.27 mM for (R)-4-dehydropantoate (wild type enzyme, at pH 7.5 and 25°C) [Sanchez 2015]
KM in Staphylococcus aureus: the enzyme shows strong positive cooperativity in kinetics. The enzyme follows a random addition mechanism in which the initial binding of NADPH is the kinetically preferred path, with a small degree of cooperativity between subunits. The mechanism of Staphylococcus aureus KPR is distinct from those of previously described members of the family of 2-hydroxyacid dehydrogenases [Sanchez 2015]; 0.0057 mM for NADPH (mutant enzyme A181L, at pH 7.5 and 25°C) [Sanchez 2015]; 0.0072 mM for NADPH (wild type enzyme, at pH 7.5 and 25°C) [Sanchez 2015]; 0.0096 mM for (R)-4-dehydropantoate (wild type enzyme, at pH 7.5 and 25°C) [Sanchez 2015]; 8.1 mM for (R)-4-dehydropantoate (mutant enzyme A181L, at pH 7.5 and 25°C) [Sanchez 2015]
kcat in Staphylococcus aureus: 16.4 s-1 for NADPH (mutant enzyme A181L, at pH 7.5 and 25°C) [Sanchez 2015]; 16.6 s-1 for (R)-4-dehydropantoate (wild type enzyme, at pH 7.5 and 25°C) [Sanchez 2015]; 16.8 s-1 for NADPH (wild type enzyme, at pH 7.5 and 25°C) [Sanchez 2015]; 18.2 s-1 for (R)-4-dehydropantoate (mutant enzyme A181L, at pH 7.5 and 25°C) [Sanchez 2015]
Function in Staphylococcus aureus: evolution (the enzyme is a member of the family of 2-hydroxyacid dehydrogenases) [Sanchez 2015]; malfunction (enzyme mutation A181L causes substitution of Ser239 and increases the Km for ketopantoate 844fold, without affecting kcat. The decrease in 2-dehydropantoate affinity enhances the already kinetically preferred NADPH binding path, making the random mechanism appear to be sequentially ordered and reducing the kinetic cooperativity) [Sanchez 2015]; residue Ser239 is known to be important for the binding affinity of 2-dehydropantoate [Sanchez 2015]; physiological function (ketopantoate reductase (KPR) catalyzes the NADPH-dependent production of pantoate, an essential precursor in the biosynthesis of coenzyme A) [Sanchez 2015]
Variants in Staphylococcus aureus: A181L (site-directed mutagenesis, the substitution displaces Ser239 and increases the Km for ketopantoate 844fold, without affecting kcat. The decrease in 2-dehydropantoate affinity enhances the already kinetically preferred NADPH binding path, making the random mechanism appear to be sequentially ordered and reducing the kinetic cooperativity) [Sanchez 2015]; A181L (the substitution increases the Km of ketopantoate 844fold, without affecting the kcat value) [Sanchez 2015]
Subunits in Staphylococcus aureus: dimer (the KPR dimer is stable in solution) [Sanchez 2015]; homodimer (x-ray crystallography) [Sanchez 2015]; homology modeling of structure of the ternary KPR complex using the crystal structure of Staphylococcus aureus apo-KPR as a search model, PDB ID 3G17 [Sanchez 2015]
pH optimum in Staphylococcus aureus: 7.5 (assay at) [Sanchez 2015]
Temperature optimum in Staphylococcus aureus: 25 °C (assay at) [Sanchez 2015]
Crystal structure in Staphylococcus aureus: purified recombinant wild-type and mutant A181L enzymes, sitting drop vapor diffusion , for the wild-type enzyme complexed with 2-dehydropantoateand NADP+: mixing of 0.001 ml of 10 mg/mL protein in 4 mM 2-dehydropantoate, 4 mM NADP+, 50 mM NaCl, and 25 mM Tris, pH 8.0 with 0.001 ml of reservoir solution containing 300 mM magnesium acetate, 100 mM MES buffer, pH 6.6, and 15% PEG 3350, 2-3 days, 20°C, for the mutant enzyme A181L complexed with NADP+: mixing of 0.001ml of 10 mg/mL protein in 4 mM NADP+, 50 mM NaCl, and 25 mM Tris, pH 8.0, with 0.001 ml of the reservoir solution containing 6% tacsimate, 100 mM MES, pH 6, and 15% PEG 3350, 2-3 days, 20°C, X-ray diffraction structure determination and analysis at 1.81 and 2.62 A resolution, respectively [Sanchez 2015]; sitting drop vapor diffusion method, using 300 mM magnesium acetate, 100 mM MES buffer (pH 6.6), and 15% (w/v) polyethylene glycol 3350 [Sanchez 2015]
Cloning in Staphylococcus aureus: expressed in Escherichia coli BL21(DE3) cells [Sanchez 2015]; recombinant expression of C-terminally His-tagged wild-type and mutant enzymes [Sanchez 2015]
Purification in Staphylococcus aureus: recombinant C-terminally His-tagged wild-type and mutant enzymes [Sanchez 2015]; TALON affinity resin column chromatography [Sanchez 2015]
Names used in Staphylococcus aureus: ketopantoate reductase [Sanchez 2015]; KPR [Sanchez 2015]

Protein in Salmonella enterica subsp. enterica serovar Typhimurium: studied in [Frodyma 1998, Matak-Vinkovic 2001]
Natural substrates and products in Salmonella enterica subsp. enterica serovar Typhimurium: ketopantoate + NADPH -> pantoate + NADP+ (thiamine synthesis, pantothenate and thiamine biosynthetic pathway) [Frodyma 1998]; ketopantoate + NADPH -> pantoate + NADP+ [Matak-Vinkovic 2001]
Substrates and products in Salmonella enterica subsp. enterica serovar Typhimurium: ketopantoic acid + NADH -> pantoic acid + NAD+ [Frodyma 1998]; ketopantoic acid + NADPH -> pantoic acid + NADP+ [Frodyma 1998]; no activity with pantoate, ketoisovalerate, oxaloacetate, pyruvate, 3-hydroxypyruvic acid, alpha-ketoglutarate, alpha-ketobutyrate, acetaldehyde at 0.5 mM [Frodyma 1998]; 3.8-fold higher specific activity with NADPH than with NADH [Matak-Vinkovic 2001]
Cofactors in Salmonella enterica subsp. enterica serovar Typhimurium: in presence of NADPH the ketopantoic acid reductase does not reduce artificial dye electron acceptors [Frodyma 1998]; NADH [Frodyma 1998]; NADPH (preferred) [Frodyma 1998]; NADPH [Matak-Vinkovic 2001]
KM in Salmonella enterica subsp. enterica serovar Typhimurium: 0.742 mM for ketopantoic acid (+/-0.01) [Frodyma 1998]; 0.776 mM for NADPH (+/-0.09) [Frodyma 1998]
Specific activity in Salmonella enterica subsp. enterica serovar Typhimurium: no activity with pantoate, ketoisovalerate, oxaloacetate, pyruvate, 3-hydroxypyruvic acid, alpha-ketoglutarate, alpha-ketobutyrate, acetaldehyde at 0.5 mM [Frodyma 1998]; 16 µmol/min/mg (optimal reaction conditions using NADPH) [Frodyma 1998]; 61 µmol/min/mg (optimal reaction conditions using NADH) [Frodyma 1998]; 64.3 µmol/min/mg [Frodyma 1998]; 3.8-fold higher specific activity with NADPH than with NADH [Matak-Vinkovic 2001]
Subunits in Salmonella enterica subsp. enterica serovar Typhimurium: monomer (1 * 31100, HPLC gel filtration) [Frodyma 1998, Matak-Vinkovic 2001]
Molecular weight in Salmonella enterica subsp. enterica serovar Typhimurium: 31100 Da (HPLC gel filtration) [Frodyma 1998]; 31100 Da (1 * 31100, HPLC gel filtration) [Matak-Vinkovic 2001]
pH optimum in Salmonella enterica subsp. enterica serovar Typhimurium: 6.3 (reduction of pantoic acid at 42°C) [Frodyma 1998]
Temperature optimum in Salmonella enterica subsp. enterica serovar Typhimurium: 42 °C (reduction of ketopantoic acid at pH 6.0) [Frodyma 1998]
Cloning in Salmonella enterica subsp. enterica serovar Typhimurium: expression in Escherichia coli BL21/lambdaDE3 [Frodyma 1998]
Purification in Salmonella enterica subsp. enterica serovar Typhimurium: chromatography [Frodyma 1998]

Protein in Saccharomyces cerevisiae: studied in [Shimizu 1988, Wilken 1975, Frodyma 1998]; NRRL Y-2034 [King 1972]
Substrates and products in Saccharomyces cerevisiae: ketopantoic acid + NADPH -> pantoic acid + NADP+ [King 1972, Frodyma 1998]; activity with ketopantoic acid is 100%, with ketopantoyl lactone 6%, with oxoalacetic acid 4%, no activity with 2-ketoisovaleric acid, pyruvic acid, 3-hydroxypyruvic acid, 3-phosphohydroxypyruvic acid, 2-ketobutyric acid, 2-ketoglutaric acid, and acetaldehyde [King 1972]; ketopantoic acid + NADPH -> pantoic acid + NADP+ (B-specific) [Wilken 1975]
Cofactors in Saccharomyces cerevisiae: NADPH [Shimizu 1988, King 1972, Frodyma 1998]; NADH (less active than NADPH at 0.1 mM) [King 1972]; NADPH (B-specific hydrogen transfer) [Wilken 1975]; NADH [Frodyma 1998]
Specific activity in Saccharomyces cerevisiae: activity with ketopantoic acid is 100%, with ketopantoyl lactone 6%, with oxoalacetic acid 4%, no activity with 2-ketoisovaleric acid, pyruvic acid, 3-hydroxypyruvic acid, 3-phosphohydroxypyruvic acid, 2-ketobutyric acid, 2-ketoglutaric acid, and acetaldehyde [King 1972]; 0.38 µmol/min/mg (at pH 6.5 using NADPH and ketopantoic acid) [King 1972]
pH optimum in Saccharomyces cerevisiae: 5 (reduction of ketopantoic acid with NADPH) [King 1972]; 5.5 (reduction of ketopantoic acid with NADH) [King 1972]
pH range in Saccharomyces cerevisiae: 4.3-6.5 (pH 4.3: about 10% of activity maximum, pH 6.5: about 40% of activity maximum) [King 1972]
Purification in Saccharomyces cerevisiae: gel chromatography [King 1972, Wilken 1975]

Protein in Corynebacterium glutamicum: gene ilvC, the enzyme activity in the organism is only encoded by ilvC, a bifunctional enzyme showing acetohydroxyacid isomeroreductase and 2-hydropantoate 2-reductase activity [Merkamm 2003]
Natural substrates and products in Corynebacterium glutamicum: 2-oxopantoate + NADPH -> (R)-pantoate + NADP+ (reaction is part of the D-pantothenate biosynthesis) [Merkamm 2003]
Substrates and products in Corynebacterium glutamicum: 2-oxopantoate + NADPH -> (R)-pantoate + NADP+ [Merkamm 2003]
Cofactors in Corynebacterium glutamicum: NADPH [Merkamm 2003]
KM in Corynebacterium glutamicum: 3.4 mM for 2-oxopantoate (30°C, pH 7.5) [Merkamm 2003]
Specific activity in Corynebacterium glutamicum: 0.0126 µmol/min/mg (wild-type strain) [Merkamm 2003]; 0.0246 µmol/min/mg (recombinant Escherichia coli mutant strain expresing the enzyme) [Merkamm 2003]
Cloning in Corynebacterium glutamicum: gene ilvC, complementation of an enzyme-deficient Escherichia coli mutant strain [Merkamm 2003]
Names used in Corynebacterium glutamicum: ilvC [Merkamm 2003]; ketopantoate reductase [Merkamm 2003]; KPR [Merkamm 2003]; gene ilvC encodes a acetohydroxyacid isomeroreductase which also shows 2-hydropantoate 2-reductase activity [Merkamm 2003]

Protein in Thermococcus kodakarensis ATCC BAA-918: TK1968 (Q5JGC2) (gene TK1968) [Tomita 2013]; TK1968 (Q5JGC2) [Aikawa 2016a, Aikawa 2016b]
Natural substrates and products in Thermococcus kodakarensis ATCC BAA-918: (R)-pantoate + NAD+ <=> 2-dehydropantoate + NADH + H+ [Tomita 2013]; 2-dehydropantoate + NADH + H+ <=> (R)-pantoate + NAD+ (the TK1968 protein displays reductase activity specific for 2-oxopantoate and prefers NADH as the electron donor, distinct to the bacterial/eukaryotic NADPH-dependent enzymes) [Tomita 2013]; (R)-pantoate + NADP+ <=> 2-dehydropantoate + NADPH + H+ [Aikawa 2016a, Aikawa 2016b]
Substrates and products in Thermococcus kodakarensis ATCC BAA-918: (R)-pantoate + NADP+ <=> 2-dehydropantoate + NADPH + H+ [Tomita 2013]; 2-dehydropantoate + NADH + H+ <=> (R)-pantoate + NAD+ [Tomita 2013]; D-pantoate is much more preferred over L-pantoate in the reduction reaction, suggesting that the enzyme generates D-pantoate from 2-oxopantoate in the oxidation reaction [Tomita 2013]; (R)-pantoate + NADP+ <=> 2-dehydropantoate + NADPH + H+ (substrate binding structure analysis, overview) [Aikawa 2016b]

Protein in Candida dubliniensis: studied in [Pei 2020]
Natural substrates and products in Candida dubliniensis: ketopantolactone + NADPH + H+ -> D-(-)-pantolactone + NADP+ [Pei 2020]
Cofactors in Candida dubliniensis: NADPH [Pei 2020]
pH optimum in Candida dubliniensis: 6.5 [Pei 2020]
Cloning in Candida dubliniensis: co-expressed with glucose dehydrogenase from Bacillus subtilis in Escherichia coli BL21(DE3) cells [Pei 2020]
Names used in Candida dubliniensis: conjugated polyketone reductase [Pei 2020]; CPR [Pei 2020]

Protein in Francisella tularensis subsp. novicida: studied in [Miller 2013]
Function in Francisella tularensis subsp. novicida: malfunction (both the homologous gene from Enterococcus faecalis V583 (EF1861) and Escherichia coli panE functionally complement Francisella novicida lacking any KPR. Furthermore, panG from Francisella novicida can complement an Escherichia coli KPR double mutant. A panG deletion mutant is a pantothenate auxotroph and is genetically and chemically complemented with pang in trans or with the addition of pantolactone) [Miller 2013]
Names used in Francisella tularensis subsp. novicida: ketopantoate reductase [Miller 2013]; KPR [Miller 2013]; panG [Miller 2013]

Protein in Enterococcus faecalis: AWT83_06180;B1P95_08245;CUN04_09550;CYQ77_12020;DKP91_09695;GBM73_08440;HV480_00795;KYX88_01655;P6Z85_14490;pLG1-0150 (E3USM3) [Miyanaga 2013]
Natural substrates and products in Enterococcus faecalis: (R)-4-dehydropantoate + NADPH + H+ -> (R)-pantoate + NADP+ [Miyanaga 2013]
Cofactors in Enterococcus faecalis: NADPH [Miyanaga 2013]
Names used in Enterococcus faecalis: 2-ketopantoate reductase [Miyanaga 2013]; KPR [Miyanaga 2013]

Protein in Agrobacterium sp.: soil isolates [Kataoka 1990]
Substrates and products in Agrobacterium sp.: ketopantoic acid + ? -> D-pantoic acid [Kataoka 1990]
Cofactors in Agrobacterium sp.: NADPH [Kataoka 1990]
Temperature optimum in Agrobacterium sp.: 35-40 °C (S-246, non-purified enzyme) [Kataoka 1990]

Protein in Agrobacterium tumefaciens: studied in [Kataoka 1990]
Substrates and products in Agrobacterium tumefaciens: ketopantoic acid + ? -> D-pantoic acid [Kataoka 1990]
Cofactors in Agrobacterium tumefaciens: NADPH [Kataoka 1990]
Temperature optimum in Agrobacterium tumefaciens: 35-40 °C (AKU 309, non-purified enzyme) [Kataoka 1990]

Protein in Stenotrophomonas maltophilia 845: 845 [Shimizu 1988, Frodyma 1998, Matak-Vinkovic 2001]
Substrates and products in Stenotrophomonas maltophilia 845: 2-keto-3-hydroxyisovalerate + NADPH <=> ? + NADP+ [Shimizu 1988]; ketopantoic acid + NADPH <=> D-pantoic acid + NADP+ [Shimizu 1988]; high specificity, among a variety of carbonyl compounds only ketopantoic acid and 2-keto-3-hydroxyisovalerate can serve as substrate [Shimizu 1988]

Protein in Saccharomyces cerevisiae NRRL Y-2034: NRRL Y-2034 [King 1972]
Substrates and products in Saccharomyces cerevisiae NRRL Y-2034: ketopantoic acid + NADPH -> pantoic acid + NADP+ [King 1972]; activity with ketopantoic acid is 100%, with ketopantoyl lactone 6%, with oxoalacetic acid 4%, no activity with 2-ketoisovaleric acid, pyruvic acid, 3-hydroxypyruvic acid, 3-phosphohydroxypyruvic acid, 2-ketobutyric acid, 2-ketoglutaric acid, and acetaldehyde [King 1972]

Protein in Escherichia coli BL21/lambdaDE3: BL21/lambdaDE3 [Frodyma 1998]
Natural substrates and products in Escherichia coli BL21/lambdaDE3: ketopantoate + NADPH -> pantoate + NADP+ [Frodyma 1998]
Substrates and products in Escherichia coli BL21/lambdaDE3: ketopantoic acid + NADPH -> pantoic acid + NADP+ [Frodyma 1998]

Protein in Pseudomonas putida: studied in [Kataoka 1990]
Substrates and products in Pseudomonas putida: ketopantoic acid + ? -> D-pantoic acid [Kataoka 1990]

Protein in Enterococcus faecalis IAM10071: AWT83_06180;B1P95_08245;CUN04_09550;CYQ77_12020;DKP91_09695;GBM73_08440;HV480_00795;KYX88_01655;P6Z85_14490;pLG1-0150 (E3USM3) [Miyanaga 2013]
Natural substrates and products in Enterococcus faecalis IAM10071: (R)-4-dehydropantoate + NADPH + H+ -> (R)-pantoate + NADP+ [Miyanaga 2013]

Protein in Escherichia coli W3110: studied in [Zhang 2019]
Natural substrates and products in Escherichia coli W3110: 2-dehydropantoate + NADPH + H+ -> (R)-pantoate + NADP+ [Zhang 2019]

Protein in Candida dubliniensis CD36: studied in [Pei 2020]
Natural substrates and products in Candida dubliniensis CD36: ketopantolactone + NADPH + H+ -> D-(-)-pantolactone + NADP+ [Pei 2020]

References:
[Kataoka 1990] Kataoka, M.; Shimizu, S.; Yamada, H. Novel enzymic production of D-(-)-pantoyl lactone through the stereospecific reduction of ketopantoic acid (1990), Agric. Biol. Chem., 54, 177-182.
[Shimizu 1988] Shimizu, S.; Kataoka, M.; Ching-Ming Chung, M.; Yamada, H. Ketopantoic acid reductase of Pseudomonas maltophilia 845. Purification, characterization, and role in pantothenate biosynthesis (1988), J. Biol. Chem., 263, 12077-12084.
[King 1972] King, H.L.; Wilken, D.R. Separation and preliminary studies on 2-ketopantoyl lactone and 2-ketopantoic acid reductases of yeast (1972), J. Biol. Chem., 247, 4096-4098.
[Wilken 1975] Wilken, D.R.; King, H.L.; Dyar, R.E. Ketopantoic acid and ketopantoyl lactone reductases. Stereospecificity of transfer of hydrogen from reduced nicotinamide adenine dinucleotide phosphate (1975), J. Biol. Chem., 250, 2311-2314.
[Frodyma 1998] Frodyma, M.E.; Downs, D. ApbA, the ketopantoate reductase enzyme of Salmonella typhimurium is required for the synthesis of thiamine via the alternative pyrimidine biosynthetic pathway (1998), J. Biol. Chem., 273, 5572-5576.
[Matak-Vinkovic 2001] Matak-Vinkovic, D.; Vinkovic, M.; Saldanha, S.A.; Ashurst, J.L.; von Delft, F.; Inoue, T.; Miguel, R.N.; Smith, A.G.; Blundell, T.L.; Abell, C. Crystal structure of Escherichia coli ketopantoate reductase at 1.7 A resolution and insight into the enzyme mechanism (2001), Biochemistry, 40, 14493-14500.
[Merkamm 2003] Merkamm, M.; Chassagnole, C.; Lindley, N.D.; Guyonvarch, A. Ketopantoate reductase activity is only encoded by ilvC in Corynebacterium glutamicum (2003), J. Biotechnol., 104, 253-260.
[Miller 2013] Miller, C.N.; LoVullo, E.D.; Kijek, T.M.; Fuller, J.R.; Brunton, J.C.; Steele, S.P.; Taft-Benz, S.A.; Richardson, A.R.; Kawula, T.H. PanG, a new ketopantoate reductase involved in pantothenate synthesis (2013), J. Bacteriol., 195, 965-976.
[Miyanaga 2013] Miyanaga, A.; Fujisawa, S.; Furukawa, N.; Arai, K.; Nakajima, M.; Taguchi, H. The crystal structure of D-mandelate dehydrogenase reveals its distinct substrate and coenzyme recognition mechanisms from those of 2-ketopantoate reductase (2013), Biochem. Biophys. Res. Commun., 439, 109-114.
[Tomita 2013] Tomita, H.; Imanaka, T.; Atomi, H. Identification and characterization of an archaeal ketopantoate reductase and its involvement in regulation of coenzyme A biosynthesis (2013), Mol. Microbiol., 90, 307-321.
[Aikawa 2016a] Aikawa, Y.; Nishitani, Y.; Tomita, H.; Atomi, H.; Miki, K. Crystal structure of ketopantoate reductase from Thermococcus kodakarensis complexed with NADP(.) (2016), Acta crystallogr. Sect. F, 72, 369-375.
[Sanchez 2015] Sanchez, J.E.; Gross, P.G.; Goetze, R.W.; Walsh, R.M.; Peeples, W.B.; Wood, Z.A. Evidence of kinetic cooperativity in dimeric ketopantoate reductase from Staphylococcus aureus (2015), Biochemistry, 54, 3360-3369.
[Aikawa 2016b] Aikawa, Y.; Nishitani, Y.; Tomita, H.; Atomi, H.; Miki, K. Crystal structure of archaeal ketopantoate reductase complexed with coenzyme a and 2-oxopantoate provides structural insights into feedback regulation (2016), Proteins, 84, 374-382.
[Zhang 2019] Zhang, B.; Zhang, X.M.; Wang, W.; Liu, Z.Q.; Zheng, Y.G. Metabolic engineering of Escherichia coli for D-pantothenic acid production (2019), Food Chem., 294, 267-275 .
[Pei 2020] Pei, X.; Wang, J.; Zheng, H.; Cheng, P.; Wu, Y.; Wang, A.; Su, W. Highly efficient asymmetric reduction of ketopantolactone to D-(-)-pantolactone by Escherichia coli cells expressing recombinant conjugated polyketone reductase and glucose dehydrogenase in a fed-batch biphasic reaction system (2020), React. Chem. Eng., 5, 531-538 .